Organism: Neurospora crassa (strain ATCC 24698 / 74-OR23-1A / CBS 708.71 / DSM 1257 / FGSC 987)

Member: Ubiquitin-related modifier 1, gene urm1, UniProt Q9C245
  Location: Cytoplasm
  Function: Acts as a sulfur carrier required for 2-thiolation of mcm(5)S(2)U at tRNA wobble positions of cytosolic tRNA(Lys), tRNA(Glu) and tRNA(Gln). Serves as sulfur donor in tRNA 2-thiolation reaction by being thiocarboxylated (-COSH) at its C-terminus by the MOCS3 homolog nit-1/uba4. The sulfur is then transferred to tRNA to form 2-thiolation of mcm(5)S(2)U. Prior mcm(5) tRNA modification by the elongator complex is required for 2-thiolation. Also acts as a ubiquitin-like protein (UBL) that is covalently conjugated via an isopeptide bond to lysine residues of target proteins such as ahp1. The thiocarboxylated form serves as substrate for conjugation and oxidative stress specifically induces the formation of UBL-protein conjugates.
  Evidence for the pathway: by sequence model

Pathway: 5-methoxycarbonylmethyl-2-thiouridine-tRNA biosynthesis (trna modification) in Neurospora crassa (strain ATCC 24698 / 74-OR23-1A / CBS 708.71 / DSM 1257 / FGSC 987).
